CCRL2 (chemokine (C-C motif) receptor-like 2)
Signalling relations curated in SPIKE. Organism: Homo sapiens.

Member of: Rhodopsin-gamma (family)